# The Toroidal Type Ion Pore-forming Thiocolchicoside (TCC) Family (TC 1.D.154)

Transporter Classification Database family. Class 1: Channels/Pores; subclass 1.D: Non-Ribosomally Synthesized Channels.

The Toroidal Type Ion Pore-forming Thiocolchicoside (TCC) Family Thiocolchicoside (Muscoril, Myoril, Neoflax) is a muscle relaxant with antiinflamatory and analgesic effects. It acts as a competitive GABAA receptor antagonist and also as a glycine receptor antagonist with similar potency, and an antagonist for nicotinic acetylcholine receptors with much lower potency (Ketenci et al. 2009). The antimicrobial peptide, gramicidin S, enhances membrane adsorption and ion pore formation potency of chemotherapy drugs, including thiocolchicoside and taxol (see TC# 1.D.155), in lipid bilayers (Ashrafuzzaman 2021).